Candidate Homo sapiens genes, from OCR of the figure and alias matching: MAPK10, TGFB3, MYC, TGFB2, MAPK8, MAPK9, TGFBR1, INHBE, CDKN1A, TGFB1

Caption: Reversible shifting of Smad3-dependent signaling between hepatocytic growth and inhibition indicates that pSmad3C transmits a cytostatic TGF-β/activin signal, whereas pro-inflammatory cytokines transmit a mitogenic signal through the JNK-dependent pSmad3L pathway. a TGF-β or activin treatment activates TβRI or ActRI, further leading to the direct phosphorylation of Smad3C. pSmad3C inhibits hepatocyte growth by up-regulating p21WAF1 transcription. b Although TGF-β and the activin signal weakly phosphorylate Smad3L in normal hepatocytes (dotted arrow), pro-inflammatory cytokines can transmit a mitogenic signal through the JNK-dependent pSmad3L pathway to participate in hepatocytic growth, possibly by stimulating the transcription of the c-Myc gene. Linker phosphorylation of Smad3 indirectly prevents its COOH-tail phosphorylation (yellow star), pSmad3C-mediated p21WAF1 transcription, and consequently the cytostatic effect of TGF-β/activin upon normal hepatocytes. c Either various JNK inhibitors or a Smad3 mutant lacking the JNK phosphorylation sites in the linker region can eliminate mitogenic pSmad3L signaling and restore the lost cytostatic pSmad3C signaling observed in mature hepatocytes
Paper: Smad phosphoisoform signals in acute and chronic liver injury: similarities and differences between epithelial and mesenchymal cells. Koichi Matsuzaki. Cell Tissue Res. 2012 Jan;347(1):225-243. PMC3250618, Fig. 3
Pathway figure: Smad phosphoisoform signals in acute and chronic liver injury: similarities and differences between epithelial and mesenchymal cells.
